A compound

Properties:
Formula: C39H61NO10
Exact mass: 703.4295
Mol weight: 703.90
Sequence: 0 Mtk  1 Mae  2 Mak  3 Mtk  4 Mad  5 Mak  6 Mak  7 Mad  8 Mad 9 Mad  10 Man
Type: PK
Organism: Saccharopolyspora spinosa
Gene: 0-1 spnA [UP:Q9ALM6]; 2 spnB [UP:Q9ALM5]; 3-4 spnC [UP:Q9ALM4]; 5-7 spnD [UP:Q9ALM3]; 8-10 spnE [UP:Q9ALM2]

Name of this compound: Spinosyn P
KEGG compound C15709

Cross-references:
PubChem: 47205035
ChEBI: 80041
J-GLOBAL: J1.316.518A
